Pathway: dimethylallyl diphosphate biosynthesis
Organism: Hahella chejuensis (strain KCTC 2396)

Class: Isoprenoid biosynthesis

Sub-pathway: dimethylallyl diphosphate from (2E)-4-hydroxy-3-methylbutenyl diphosphate
Step 1 of 1: 4-hydroxy-3-methylbut-2-enyl diphosphate reductase, gene ispH (HCH_05930), UniProt Q2S9U2, EC 1.17.7.4
  isopentenyl diphosphate + 2 oxidized [2Fe-2S]-[ferredoxin] + H2O = (2E)-4-hydroxy-3-methylbut-2-enyl diphosphate + 2 reduced [2Fe-2S]-[ferredoxin] + 2 H(+) [RHEA:24488]
  dimethylallyl diphosphate + 2 oxidized [2Fe-2S]-[ferredoxin] + H2O = (2E)-4-hydroxy-3-methylbut-2-enyl diphosphate + 2 reduced [2Fe-2S]-[ferredoxin] + 2 H(+) [RHEA:24825]
  Cofactors: [4Fe-4S] cluster
  Evidence for the pathway: by sequence model
